Organism: Homo sapiens
Category: Metabolic

Description
Polidocanol is a drug that is not metabolized by the human body as determined by current research and biotransformer analysis. Polidocanol passes through the liver and is then excreted from the body mainly through the kidney.

Proteins
Solute carrier organic anion transporter family member 1B1 (SLCO1B1, Q9Y6L6)

Compounds and other labels in the diagram
Liver

References
PMID 29126136, PMID 10358072, PMID 10601278, PMID 10644574

Pathway: Polidocanol Drug Metabolism (SMP0130736, PW132404)